Reaction: NADH + H(+) + Palustradienal = abieta-7,13-dien-18-ol + NAD(+)
Mass and charge balanced.
Compounds:
- NADH (MNXM10; chebi:57945), C21H27N7O14P2, charge -2, SMILES NC(=O)C1=CN([C@@H]2O[C@H](COP(=O)([O-])OP(=O)([O-])OC[C@H]3O[C@@H](N4C=NC5=C4N=CN=C5N)[C@H](O)[C@@H]3O)[C@@H](O)[C@H]2O)C=CC1
- H(+) (MNXM1; mnx:PROTON), H, charge 1, SMILES [H+]
- Palustradienal (MNXM7620; chebi:81595), C20H30O, charge 0, SMILES CC(C)C1=CC2=C(CC1)[C@@]1(C)CCC[C@@](C)(C=O)[C@@H]1CC2
- abieta-7,13-dien-18-ol (MNXM731892; chebi:29510), C20H32O, charge 0, SMILES CC(C)C1=CC2=CC[C@H]3[C@](C)(CO)CCC[C@]3(C)[C@H]2CC1
- NAD(+) (MNXM8; chebi:57540), C21H26N7O14P2, charge -1, SMILES NC(=O)C1=CC=C[N+]([C@@H]2O[C@H](COP(=O)([O-])OP(=O)([O-])OC[C@H]3O[C@@H](N4C=NC5=C4N=CN=C5N)[C@H](O)[C@@H]3O)[C@@H](O)[C@H]2O)=C1

The same reaction in each source database:
- ModelSEED: NAD + Abietol = NADH + H+ + Palustradienal

Names: alcohol dehydrogenase [NAD(P)+]; ALCOHOL-DEHYDROGENASE-NADP+-RXN.c.metaexp.CPD-8691_CPD-8716_NAD_NADH; alcohol dehydrogenase [NAD(P)]; alcohol:NAD(P)+ oxidoreductase; aldehyde reductase (NADPH/NADH); retinal reductase; alcohol dehydrogenase [NAD(P)(+)]
EC numbers: 1.1.1.71 (alcohol dehydrogenase [NAD(P)(+)])
Source identifiers: ModelSEED rxn36231
MetaNetX MNXR181557
